Pathway figure: Could BMPs Therapy Be Improved if BMPs Were Used in Composition Acting during Bone Formation in Endochondral Ossification?
Paper: Could BMPs Therapy Be Improved if BMPs Were Used in Composition Acting during Bone Formation in Endochondral Ossification?. Anna Hyc, et al. Int J Mol Sci. 2022 Sep;23(18):10327. PMC9499665, F1
Text mining of the figure suggests these Homo sapiens genes: SMAD4, HOXC8, RUNX2, TAB1, SP7, DLX5

Caption: Canonical and non-canonical BMP signalling pathway.
